Text mining of the figure suggests these Homo sapiens genes: ADHFE1, FGD1, OR5A1, OR5A2, OR5AC1, OR5AC2, OR5AK2, OR5AL1, OR5AN1, OR5AP2, OR5AR1, OR5AS1, OR5AU1, OR5B12, OR5B17, OR5B2, OR5B21, OR5B3, OR5C1, OR5D13, OR5D14, OR5D16, OR5D18, OR5F1, OR5G3, OR5H1, OR5H14, OR5H15, OR5H2, OR5H6, OR5H8, OR5I1, OR5J2, OR5K1, OR5K2, OR5K3, OR5K4, OR5L1, OR5L2, OR5M1, OR5M10, OR5M11, OR5M3, OR5M8, OR5M9, OR5P2, OR5P3, OR5T1, OR5T2, OR5T3, OR5V1, OR5W2, SLC35A2, UGT1A, UGT1A1, UGT1A2P, UGT1A3, UGT1A4, UGT1A5, UGT1A6, UGT1A7, UGT1A8, UGT1A9, UGT1A10, UGT1A11P, UGT1A12P, UGT1A13P, UGT2A1, UGT2A2, UGT2A3, UGT2B4, UGT2B7, UGT2B10, UGT2B11, UGT2B15, UGT2B17, UGT2B24P, UGT2B25P, UGT2B26P, UGT2B27P, UGT2B28, UGT2B29P, UGT3A1, UGT3A2, UGT8, AVP, ADH1A, ADH1B, ADH1C, ADH4, ADH5, ADH6, ADH7, RHO, RHOD, RHOA, RHOB, RHOC

Caption: aCistanche tubulosa plant in desert. b Skeleton of PhG compounds. c Chemical structure of echinacoside (ECH). d Three possible upstream pathways for tyrosol or hydroxytyrosol biosynthesis, including the TyDC-TYO-ADH pathway (pathway 1), AAS-ADH pathway (pathway 2) and TAT-PPDC-ADH pathway (Ehrlich pathway, pathway 3) that are shown in different colours. e Downstream pathways involving the assembling of acyl, hydroxyl, rhamnosyl, and glucosyl modules in the biosynthesis of ECH
Paper: Complete pathway elucidation of echinacoside in Cistanche tubulosa and de novo biosynthesis of phenylethanoid glycosides. Wenqian Huang, et al. Nat Commun. 2025;16(NA). PMC11751479, F1
Pathway figure: Plausible biosynthesis pathway of echinacoside
